Regulon: TreR regulon
Species: Streptococcus sanguinis SK36
Database: RegPrecise 3
Biological process: Trehalose utilization
Effector: Trehalose-6-phosphate
Regulator family: GntR/Others
Regulator locus tag: SSA_1753
Regulog: TreR - Streptococcaceae
Regulator type: Transcription factor
Regulation mode: repressor
Size: 3 genes in 2 operons
Method: comparative genomics reconstruction; positions are relative to the first gene's start codon

Regulated operons:
Operon treR
  Site: CAAAGATGTATGCAAGTTGT at -91 (score 5.5)
  treR (SSA_1753): Trehalose utilization transcriptional regulator TreR, GntR family
Operon treP-treA
  Site: ACAACTTGCATACATCTTTG at -47 (score 5.5)
  treP (SSA_1752): Trehalose-specific PTS system, EIIABC component (EC 2.7.1.69)
  treA (SSA_1751): Trehalose-6-phosphate hydrolase (EC 3.2.1.93)
